Schematic model describing the CD99 peptide-induced signal transduction pathway
CD99-Derived Agonist Ligands Inhibit Fibronectin-Induced Activation of β1 Integrin through the Protein Kinase A/SHP2/Extracellular Signal-Regulated Kinase/PTPN12/Focal Adhesion Kinase Signaling Pathway. Kyoung-Jin Lee, et al. Mol Cell Biol. 2017 Jul 15;37(14):e00675-16. PMC5492169, FIG 9

Schematic model describing the CD99 peptide-induced signal transduction pathway. CD99 engagement by agonistic ligands elicits the recruitment of SHP2 through the sAC/PKA signaling pathway, resulting in activation of the HRAS/MAPK signaling pathway. MAPK activation leads to the isomerization of FAK and PTPN12 mediated by PIN1, followed by PTPN12 binding to FAK and subsequent dephosphorylation of FAK at Y397, resulting in the inactivation of β1 integrin.

Text mining of the figure suggests these Homo sapiens genes: CD99, HRAS, GAB1, PIN1, RAF1, PTPN12
